Molecular explanation
PMC4711826

Possible Homo sapiens genes, matched automatically to the figure's text: YAP1, TGFB2, TGFB3, SPP1, SMAD2, SMAD3, SMAD4, TGFBR1
